Siroheme biosynthesis in Escherichia coli (strain 55989 / EAEC)

Class: Porphyrin-containing compound metabolism

Sub-pathway: precorrin-2 from uroporphyrinogen III
Step 1 of 1: Siroheme synthase, gene cysG (EC55989_3774), UniProt B7L4P2, EC 2.1.1.107, 1.3.1.76, 4.99.1.4
  uroporphyrinogen III + 2 S-adenosyl-L-methionine = precorrin-2 + 2 S-adenosyl-L-homocysteine + H(+) [RHEA:32459]
  precorrin-2 + NAD(+) = sirohydrochlorin + NADH + 2 H(+) [RHEA:15613]
  siroheme + 2 H(+) = sirohydrochlorin + Fe(2+) [RHEA:24360]
  Evidence for the pathway: by sequence model

Sub-pathway: sirohydrochlorin from precorrin-2
Step 1 of 1: Siroheme synthase, gene cysG (EC55989_3774), UniProt B7L4P2, EC 2.1.1.107, 1.3.1.76, 4.99.1.4
  uroporphyrinogen III + 2 S-adenosyl-L-methionine = precorrin-2 + 2 S-adenosyl-L-homocysteine + H(+) [RHEA:32459]
  precorrin-2 + NAD(+) = sirohydrochlorin + NADH + 2 H(+) [RHEA:15613]
  siroheme + 2 H(+) = sirohydrochlorin + Fe(2+) [RHEA:24360]
  Function: Multifunctional enzyme that catalyzes the SAM-dependent methylations of uroporphyrinogen III at position C-2 and C-7 to form precorrin-2 via precorrin-1. Then it catalyzes the NAD-dependent ring dehydrogenation of precorrin-2 to yield sirohydrochlorin. Finally, it catalyzes the ferrochelation of sirohydrochlorin to yield siroheme.
  Evidence for the pathway: by sequence model

Sub-pathway: siroheme from sirohydrochlorin
Step 1 of 1: Siroheme synthase, gene cysG (EC55989_3774), UniProt B7L4P2, EC 2.1.1.107, 1.3.1.76, 4.99.1.4
  uroporphyrinogen III + 2 S-adenosyl-L-methionine = precorrin-2 + 2 S-adenosyl-L-homocysteine + H(+) [RHEA:32459]
  precorrin-2 + NAD(+) = sirohydrochlorin + NADH + 2 H(+) [RHEA:15613]
  siroheme + 2 H(+) = sirohydrochlorin + Fe(2+) [RHEA:24360]
  Evidence for the pathway: by sequence model
